A KEGG ortholog group

[Reactions catalysed]
Pyruvate + Ubiquinone + H2O <=> Acetate + Ubiquinol + CO2 (R03145)

[Pathways]
Pyruvate metabolism (map00620)
Metabolic pathways (map01100)

[Functional classification]
Enzymes > 1. Oxidoreductases > 1.2  Acting on the aldehyde or oxo group of donors > 1.2.5  With a quinone or similar compound as acceptor > 1.2.5.1  this ortholog

The ortholog described above: pyruvate dehydrogenase (quinone)
KEGG ortholog K00156
Symbol: poxB
EC: 1.2.5.1

[Genes in model organisms]
Escherichia coli K-12 MG1655: poxB
Pseudomonas aeruginosa PAO1: PA2108, poxB

[Cross-references]
COG: COG0028
GO: 0008985

[References]
Recny MA and Hager LP. Reconstitution of native Escherichia coli pyruvate oxidase from apoenzyme monomers and FAD. J Biol Chem 257:12878-86 (1982) PMID:6752142
